WDR87BP (Homo sapiens): relations recorded in Comparative Toxicogenomics Database

WDR87BP is affected by acrylamide [PMID 32763439].